Slc34a1-Nherf1 complex
Mus musculus, CORUM

Synonyms: NaPi-2a-Nherf1 complex
Functions: sodium-dependent phosphate transport
Purification: coimmunoprecipitation
Reference: PMID 22647968

Subunits (2):
- Nherf1 (NHERF family PDZ scaffold protein 1): Na(+)/H(+) exchange regulatory cofactor NHE-RF1
- Slc34a1 (solute carrier family 34 (sodium phosphate), member 1): Sodium-dependent phosphate transport protein 2A
